Lymphopoiesis Regulatory Network (SBML model, repository sybila/biodivine-boolean-models)

Publication: PMID 26408858

Due to the large number of diseases associated to a malfunction of the hematopoietic system, there is an interest in knowing the molecular mechanisms controlling the differentiation of blood cell lineages. However, the structure and dynamical properties of the underlying regulatory network controlling this process is not well understood. This manuscript presents a regulatory network of 81 nodes, representing several types of molecules that regulate each other during the process of lymphopoiesis. The regulatory interactions were inferred mostly from published experimental data. However, 15 out of 159 regulatory interactions are predictions arising from the present study. The network is modelled as a continuous dynamical system, in the form of a set of differential equations. The dynamical behaviour of the model describes the differentiation process from the common lymphocyte precursor (CLP) to several mature B and T cell types; namely, plasma cell (PC), cytotoxic T lymphocyte (CTL), T helper 1 (Th1), Th2, Th17, and T regulatory (Treg) cells. The model qualitatively recapitulates key cellular differentiation events, being able to represent the directional and branched nature of lymphopoiesis, going from a multipotent progenitor to fully differentiated cell types.

Compartments: extracellular; cytosol

Species
- Dll1: symbol S_8; in extracellular; fixed. Delta-like protein 1 Gene Name: DLL1 Uniprot ID: O00548
- IL23: symbol S_17; in extracellular; fixed. Interleukin-23 subunit alpha Gene Name: IL23A Uniprot ID: Q9NPF7
- Hoxa9: symbol S_18; in extracellular; fixed. Homeobox protein Hox-A9 Gene Name: HOXA9 Uniprot ID: P31269
- B9: symbol S_20; in extracellular; fixed. Vitamin B9/ Folate/ Folic Acid
- IFNb: symbol S_22; in extracellular; fixed. Interferon beta Gene Name: IFNB1 Uniprot ID: P01574
- Flt3L: symbol S_26; in extracellular; fixed. Fms-related tyrosine kinase 3 ligand Gene Name: FLT3LG Uniprot ID: P49771
- IL21: symbol S_36; in extracellular; fixed. Interleukin-21 Gene Name: IL21 Uniprot ID: Q9HBE4
- IL7: symbol S_48; in extracellular; fixed. Interleukin-7 Gene Name: IL7 Uniprot ID: P13232
- IL2: symbol S_57; in extracellular; fixed. Interleukin-2 Gene Name: IL2 P60568
- IL12: symbol S_58; in extracellular; fixed. Interleukin-12 subunit beta Gene Name: IL12B Uniprot ID: P29460
- TCR: symbol S_59; in extracellular; fixed. Tyrosine-protein kinase Lck Gene Name: LCK Uniprot ID: P06239
- IL18: symbol S_62; in extracellular; fixed. Interleukin-18 Gene Name: IL18 Uniprot ID: Q14116
- IL27: symbol S_63; in extracellular; fixed. Interleukin-27 subunit alpha Gene Name: IL27 Uniprot ID: Q8NEV9
- BCR: symbol S_78; in extracellular; fixed. B-cell Receptor Gene Name: BCAP31 Uniprot ID: P51572
- STAT5: symbol S_1; in cytosol; initial 0; levels 0-1. Signal transducer and activator of transcription 5A Gene Name: STAT5A Uniprot ID: P42229
- Tbet: symbol S_2; in cytosol; initial 0; levels 0-1. T-box transcription factor TBX21 Gene Name: TBX21 Uniprot ID: Q9UL17
- IL2R: symbol S_3; in cytosol; initial 0; levels 0-1. Interleukin-2 receptor subunit alpha Gene Name: IL2RA Uniprot ID: P01589
- IFNg: symbol S_4; in cytosol; initial 0; levels 0-1. Interferon gamma Gene Name: IFNG Uniprot ID: P01579
- CD19: symbol S_5; in cytosol; initial 0; levels 0-1. B-lymphocyte antigen CD19 Uniprot ID: P15391 Gene Name: CD19
- Ebf1: symbol S_6; in cytosol; initial 0; levels 0-1. Zinc finger protein 423 Gene Name: ZNF423 Uniprot ID: Q2M1K9
- XBP1: symbol S_7; in cytosol; initial 0; levels 0-1. X-box-binding protein 1 Gene Name: XBP1 Uniprot ID: P17861
- Bcl2: symbol S_9; in cytosol; initial 0; levels 0-1. Apoptosis regulator Uniprot ID: P10415 Gene Name: BCL2
- Runx3: symbol S_10; in cytosol; initial 0; levels 0-1. Cellular tumor antigen p53 Gene Name: TP53 Uniprot ID: P04637
- Pax5: symbol S_11; in cytosol; initial 0; levels 0-1. Paired box protein Pax-5 Gene Name: PAX5 Uniprot ID: Q02548
- STAT4: symbol S_12; in cytosol; initial 0; levels 0-1. Signal transducer and activator of transcription 4 Gene Name: STAT4 Uniprot ID: Q14765
- IL4: symbol S_13; in cytosol; initial 0; levels 0-1. Interleukin-4 Gene Name: IL4 Uniprot ID: P05112
- TGFbR: symbol S_14; in cytosol; initial 0; levels 0-1. TGF-beta receptor type-1 Gene Name: TGFBR1 Uniprot ID: P36897
- Bcl11b: symbol S_15; in cytosol; initial 0; levels 0-1. Protein: B-cell lymphoma/leukemia 11B Uniprot ID: Q9C0K0 Gene Name: BCL11B
- Bach2: symbol S_16; in cytosol; initial 0; levels 0-1. Protein: Transcription regulator protein BACH2 Uniprot ID: Q9BYV9 Gene Name: BACH2
- IL12R: symbol S_19; in cytosol; initial 0; levels 0-1. Interleukin-12 receptor subunit beta-2 Gene Name: IL12RB2 Uniprot ID: Q99665
- FR4: symbol S_21; in cytosol; initial 0; levels 0-1. Immunoglobulin kappa variable 3-20 Gene Name: IGKV3-20 Uniprot ID: P01619
- ThPOK: symbol S_23; in cytosol; initial 0; levels 0-1. Zinc finger and BTB domain-containing protein 7B Gene Name: ZBTB7B Uniprot ID: O15156
- STAT1: symbol S_24; in cytosol; initial 0; levels 0-1. Signal transducer and activator of transcription 1-alpha/beta Gene Name: STAT1 Uniprot ID: P42224
- TGFb: symbol S_25; in cytosol; initial 0; levels 0-1. Transforming growth factor beta-1 Gene Name: TGFB1 Uniprot ID: P01137
- IL17: symbol S_27; in cytosol; initial 0; levels 0-1. Interleukin-17A Gene Name: IL17A Uniprot ID: Q16552
- Bcl6: symbol S_28; in cytosol; initial 0; levels 0-1. B-cell lymphoma 6 protein Uniprot ID: P41182 Gene Name: BCL6
- Prf1: symbol S_29; in cytosol; initial 0; levels 0-1. Perforin-1 Gene Name: PRF1 Uniprot ID: P14222
- JAK3: symbol S_30; in cytosol; initial 0; levels 0-1. Tyrosine-protein kinase JAK3 Gene Name: JAK3 Uniprot ID: P52333
- AKT: symbol S_31; in cytosol; initial 0; levels 0-1. RAC-alpha serine/threonine-protein kinase Uniprot ID: P31749 Gene Name: AKT1
- Flt3: symbol S_32; in cytosol; initial 0; levels 0-1. Receptor-type tyrosine-protein kinase FLT3 Gene Name: FLT3 Uniprot ID: P36888
- Runx1: symbol S_33; in cytosol; initial 0; levels 0-1. Runt-related transcription factor 1 Gene Name: RUNX1 Uniprot ID: Q01196
- GATA3: symbol S_34; in cytosol; initial 0; levels 0-1. Trans-acting T-cell-specific transcription factor GATA-3 Gene Name: GATA3 Uniprot ID: P23771
- SMAD3: symbol S_35; in cytosol; initial 0; levels 0-1. Mothers against decapentaplegic homolog 3 Gene Name: SMAD3 Uniprot ID: P84022
- IL27R: symbol S_37; in cytosol; initial 0; levels 0-1. Interleukin-27 receptor subunit alpha Gene Name: IL27RA Uniprot ID: Q6UWB1
- SOCS1: symbol S_38; in cytosol; initial 0; levels 0-1. Suppressor of cytokine signaling 1 Gene Name: SOCS1 Uniprot ID: O15524
- IL18R: symbol S_39; in cytosol; initial 0; levels 0-1. Interleukin-18 receptor 1 Gene Name: IL18R1 Uniprot ID: Q13478
- Gzmb: symbol S_40; in cytosol; initial 0; levels 0-1. Granzyme B Gene Name: GZMB Uniprot ID: P10144
- EOMES: symbol S_41; in cytosol; initial 0; levels 0-1. Eomesodermin homolog Gene Name: EOMES Uniprot ID: O95936
- CD4: symbol S_42; in cytosol; initial 0; levels 0-1. T-cell surface glycoprotein CD4 Gene Name: CD4 Uniprot ID: P01730
- Notch1: symbol S_43; in cytosol; initial 0; levels 0-1. Neurogenic locus notch homolog protein 1 Gene Name: Notch1 Uniprot ID: P46531
- IRAK: symbol S_44; in cytosol; initial 0; levels 0-1. Interleukin-1 receptor-associated kinase 1 Gene Name: IRAK1 Uniprot ID: P51617
- IL6: symbol S_45; in cytosol; initial 0; levels 0-1. Interleukin-6 Gene Name: IL6 Uniprot ID: P05231
- TNFa: symbol S_46; in cytosol; initial 0; levels 0-1. Tumor necrosis factor Gene Name: TNF Uniprot ID: P01375
- Blimp1: symbol S_47; in cytosol; initial 0; levels 0-1. PR domain zinc finger protein 1 Uniprot ID: O75626 Gene Name: PRDM1
- TNFR2: symbol S_49; in cytosol; initial 0; levels 0-1. Tumor necrosis factor receptor superfamily member 1B Gene Name: TNFRSF1B Uniprot ID: P20333
- PU1: symbol S_50; in cytosol; initial 0; levels 0-1. Transcription factor PU.1 Gene Name: SPI1 Uniprot ID: P17947
- SMAD2: symbol S_51; in cytosol; initial 0; levels 0-1. Mothers against decapentaplegic homolog 2 Gene Name: SMAD2 Uniprot ID: Q15796
- Helios: symbol S_52; in cytosol; initial 0; levels 0-1. Zinc finger protein Helios Gene Name: IKZF2 Uniprot ID: Q9UKS7
- IL4R: symbol S_53; in cytosol; initial 0; levels 0-1. Interleukin-4 receptor subunit alpha Gene Name: IL4R Uniprot ID: P24394
- IL7R: symbol S_54; in cytosol; initial 0; levels 0-1. Interleukin-7 receptor subunit alpha Gene Name: IL7R Uniprot ID: P16871
- RORgt: symbol S_55; in cytosol; initial 0; levels 0-1. Nuclear receptor ROR-gamma Gene Name: RORC Uniprot ID: P51449
- STAT3: symbol S_56; in cytosol; initial 0; levels 0-1. Signal transducer and activator of transcription 3 Gene Name: STAT3 Uniprot ID: P40763
- CD8: symbol S_60; in cytosol; initial 0; levels 0-1. T-cell surface glycoprotein CD8 alpha chain Gene Name: CD8 Uniprot ID: P01732
- IL10R: symbol S_61; in cytosol; initial 0; levels 0-1. Interleukin-10 receptor subunit alpha Gene Name: IL10RA Uniprot ID: Q13651
- Irf4: symbol S_64; in cytosol; initial 0; levels 0-1. Interferon regulatory factor 4 Gene Name: IRF4 Uniprot ID: Q15306
- NFAT: symbol S_65; in cytosol; initial 0; levels 0-1. Uniprot ID: Q95644, Q13469, Q12968, Q14934 Nuclear factor of activated T-cells calcineurin-dependent 1-4
- STAT6: symbol S_66; in cytosol; initial 0; levels 0-1. Signal transducer and activator of transcription 6 Gene Name: STAT6 Uniprot ID: P42226
- TCF1: symbol S_67; in cytosol; initial 0; levels 0-1. Transcription factor 7 Gene Name: TCF7 Uniprot ID: P36402
- Gfi1: symbol S_68; in cytosol; initial 0; levels 0-1. Zinc finger protein Gfi-1 Gene Name: GFI1 Uniprot ID: Q99684
- IL21R: symbol S_69; in cytosol; initial 0; levels 0-1. Interleukin-21 receptor Gene Name: IL21R Uniprot ID: Q9HBE5
- Foxp3: symbol S_70; in cytosol; initial 0; levels 0-1. Forkhead box protein P3 Gene Name: FOXP3 Uniprot ID: Q9BZS1
- ERK: symbol S_71; in cytosol; initial 0; levels 0-1. Mitogen-activated protein kinase 1 Gene Name: MAPK1 Uniprot ID: P28482
- HEB: symbol S_72; in cytosol; initial 0; levels 0-1. Transcription factor 12 Gene Name: TCF12 Uniprot ID: Q99081
- IL10: symbol S_73; in cytosol; initial 0; levels 0-1. Interleukin-10 Gene Name: IL10 Uniprot ID: P22301
- JAK1: symbol S_74; in cytosol; initial 0; levels 0-1. Tyrosine-protein kinase JAK1 Gene Name: JAK1 Uniprot ID: P23458
- IFNgR: symbol S_75; in cytosol; initial 0; levels 0-1. Interferon gamma receptor 2 Gene Name: IFNGR2 Uniprot ID: P38484
- IL6R: symbol S_76; in cytosol; initial 0; levels 0-1. Interleukin-6 receptor subunit alpha Gene Name: IL6R Uniprot ID: P08887
- Ikaros: symbol S_77; in cytosol; initial 0; levels 0-1. DNA-binding protein Ikaros Gene Name: IKZF1 Uniprot ID: Q13422
- IL23R: symbol S_79; in cytosol; initial 0; levels 0-1. Interleukin-23 receptor Gene Name: IL23R Uniprot ID: Q5VWK5
- IFNbR: symbol S_80; in cytosol; initial 0; levels 0-1. Interferon beta Receptor
- NFkB: symbol S_81; in cytosol; initial 0; levels 0-1. Nuclear factor of kappa light polypeptide gene enhancer in B-cells 1 [Homo sapiens (human)] UniProt ID: P19838 Gene Name: NFKB1

Logical rules
- STAT5: level 1 if S_30 = 1 and not (S_38 = 1) or S_3 = 1 and not (S_38 = 1); otherwise 0
   inputs: SOCS1 (regulates), JAK3 (activates), IL2R (activates)
   IL2R or JAK3 activate STAT5, unless SOCS1 is active.
- Tbet: level 1 if S_2 = 1 and not (S_70 = 1) and not (S_55 = 1) and not (S_34 = 1) or S_24 = 1 and not (S_70 = 1) and not (S_55 = 1) and not (S_34 = 1); otherwise 0
   inputs: STAT1 (activates), Tbet (activates), Foxp3 (regulates), RORgt (regulates), GATA3 (regulates)
   STAT1 or Tbet activates Tbet, unless Foxp3, GATA3 and RORgt are active.
- IL2R: level 1 if S_57 = 1; otherwise 0
   inputs: IL2 (activates)
   IL2 activates IL2R.
- IFNg: level 1 if S_41 = 1 and not (S_56 = 1) or S_12 = 1 and not (S_56 = 1) or S_44 = 1 and not (S_56 = 1) or S_2 = 1 and not (S_56 = 1); otherwise 0
   inputs: Tbet (activates), STAT3 (regulates), STAT4 (activates), IRAK (activates), EOMES (activates)
   EOMES, IRAK, STAT4 and Tbet activate IFNg unless STAT3.
- CD19: level 1 if S_11 = 1; otherwise 0
   inputs: Pax5 (activates)
   Pax5 activates CD19.
- Ebf1: level 1 if S_33 = 1 and not (S_10 = 1); otherwise 0
   inputs: Runx3 (regulates), Runx1 (activates)
   Runx1 active Ebf1 unless Runx3 is active.
- XBP1: level 1 if S_47 = 1; otherwise 0
   inputs: Blimp1 (activates)
   Blimp1 activates XBP1.
- Bcl2: level 1 if S_1 = 1 or S_21 = 1; otherwise 0
   inputs: FR4 (activates), STAT5 (activates)
   FR4 or STAT5 activate Bcl2.
- Runx3: level 1 if S_60 = 1 and not (S_1 = 1) and not (S_23 = 1) and not (S_42 = 1) or S_1 = 1 and S_60 = 1; otherwise 0
   inputs: STAT5 (activates), ThPOK (regulates), CD8 (activates), CD4 (regulates)
   CD8 activates Runx3, unless CD4, STAT5 and ThPOK are active. STAT5 and CD8 activate Runx3.
- Pax5: level 1 if S_1 = 1 and not (S_47 = 1) and not (S_64 = 1) and not (S_23 = 1) and S_6 = 1 or S_6 = 1 and not (S_47 = 1) and not (S_32 = 1) and not (S_64 = 1) and not (S_23 = 1); otherwise 0
   inputs: Ebf1 (activates), Blimp1 (regulates), Flt3 (regulates), Irf4 (regulates), STAT5 (activates), ThPOK (regulates)
   Ebf1 activates Pax5, unless Blimp1, Flt3, Irf4 and ThPOK are active. STAT5 along with Ebf1 activates Pax5, unless Blimp1, Irf4 and ThPOK are active.
- STAT4: level 1 if S_19 = 1 and not (S_34 = 1); otherwise 0
   inputs: IL12R (activates), GATA3 (regulates)
   IL12R activates STAT4, unless GATA3 is active.
- IL4: level 1 if S_34 = 1 and not (S_24 = 1); otherwise 0
   inputs: STAT1 (regulates), GATA3 (activates)
   GATA3 activates IL4 unless STAT1 is active.
- TGFbR: level 1 if S_25 = 1; otherwise 0
   inputs: TGFb (activates)
   TGFb activates TGFbR.
- Bcl11b: level 1 if S_43 = 1 and S_67 = 1; otherwise 0
   inputs: Notch1 (activates), TCF1 (activates)
   Notch1 and TCF1 activate Bcl11b.
- Bach2: level 1 if S_11 = 1 or S_28 = 1; otherwise 0
   inputs: Pax5 (activates), Bcl6 (activates)
   Bcl6 or Pax5 activates Bach2.
- IL12R: level 1 if S_58 = 1 and not (S_66 = 1); otherwise 0
   inputs: IL12 (activates), STAT6 (regulates)
   IL12 activates IL12R unless STAT6 is active.
- FR4: level 1 if S_70 = 1 and S_20 = 1; otherwise 0
   inputs: Foxp3 (activates), B9 (activates)
   Foxp3 and B9 activate FR4.
- ThPOK: level 1 if S_42 = 1 and not (S_60 = 1) or S_59 = 1 or S_23 = 1 or S_55 = 1 or S_34 = 1 or S_2 = 1 and not (S_10 = 1) or S_70 = 1; otherwise 0
   inputs: Runx3 (regulates), Tbet (activates), Foxp3 (activates), TCR (activates), ThPOK (activates), CD8 (regulates), RORgt (activates), CD4 (activates), GATA3 (activates)
   Foxp3, GATA3, RORgt, TCR or ThPOK activate ThPOK. CD4 activates ThPOK, unless CD8 is active. Tbet activates ThPOK, unless Runx3 is active.
- STAT1: level 1 if S_80 = 1 or S_37 = 1 or S_74 = 1; otherwise 0
   inputs: IFNbR (activates), IL27R (activates), JAK1 (activates)
   IFNbR, IL27R or JAK1 activate STAT1.
- TGFb: level 1 if S_70 = 1; otherwise 0
   inputs: Foxp3 (activates)
   Foxp3 activates TGFb.
- IL17: level 1 if S_55 = 1; otherwise 0
   inputs: RORgt (activates)
   RORgt activates IL17.
- Bcl6: level 1 if S_69 = 1 and S_6 = 1 and not (S_47 = 1) and not (S_64 = 1); otherwise 0
   inputs: Ebf1 (activates), Blimp1 (regulates), IL21R (activates), Irf4 (regulates)
   IL21R and Ebf1 activate Bcl5 unless Blimp1 and Irf4 are active.
- Prf1: level 1 if S_41 = 1; otherwise 0
   inputs: EOMES (activates)
   EOMES activates Prf1.
- JAK3: level 1 if S_76 = 1 and not (S_43 = 1) or S_54 = 1 and not (S_43 = 1); otherwise 0
   inputs: IL7R (activates), IL6R (activates), Notch1 (regulates)
   IL6R or IL7R activate JAK3, unless Notch1 is active.
- AKT: level 1 if S_49 = 1; otherwise 0
   inputs: TNFR2 (activates)
   AKT is activated by TNFR2.
- Flt3: level 1 if S_18 = 1 and not (S_11 = 1) or S_26 = 1 and not (S_11 = 1); otherwise 0
   inputs: Hoxa9 (activates), Flt3L (activates), Pax5 (regulates)
   Flt3L or Hoxa9 activate Flt3 unless Pax5 is active.
- Runx1: level 1 if S_33 = 1 and not (S_10 = 1) and not (S_43 = 1) and not (S_59 = 1) and not (S_23 = 1); otherwise 0
   inputs: Runx3 (regulates), Notch1 (regulates), Runx1 (activates), TCR (regulates), ThPOK (regulates)
   Runx1 activates Runx1, unless Notch1, Runx3, TCR and ThPOK are active.
- GATA3: level 1 if S_67 = 1 and not (S_70 = 1) and not (S_2 = 1) and not (S_72 = 1) and not (S_33 = 1) and not (S_55 = 1) or S_66 = 1 and not (S_70 = 1) and not (S_2 = 1) and not (S_72 = 1) and not (S_33 = 1) and not (S_55 = 1) or S_34 = 1 and not (S_70 = 1) and not (S_2 = 1) and not (S_72 = 1) and not (S_33 = 1) and not (S_55 = 1); otherwise 0
   inputs: Foxp3 (regulates), Tbet (regulates), STAT6 (activates), TCF1 (activates), HEB (regulates), Runx1 (regulates), RORgt (regulates), GATA3 (activates)
   GATA3, STAT6 and TCF1 activate GATA3, unless Foxp3, HEB, RORgt, Runx1 and Tbet are active.
- SMAD3: level 1 if S_14 = 1 and not (S_31 = 1); otherwise 0
   inputs: AKT (regulates), TGFbR (activates)
   TGFbR activates SMAD3, unless AKT is active.
- IL27R: level 1 if S_63 = 1; otherwise 0
   inputs: IL27 (activates)
   IL27 activates IL27R.
- SOCS1: level 1 if S_2 = 1 or S_24 = 1; otherwise 0
   inputs: STAT1 (activates), Tbet (activates)
   STAT1 or Tbet activate SOCS1.
- IL18R: level 1 if S_62 = 1 and not (S_66 = 1); otherwise 0
   inputs: STAT6 (regulates), IL18 (activates)
   IL18 activates IL18R unless STAT6 is active.
- Gzmb: level 1 if S_41 = 1; otherwise 0
   inputs: EOMES (activates)
   EOMES activates Gzmb.
- EOMES: level 1 if S_2 = 1 and S_10 = 1 or S_37 = 1 and S_10 = 1; otherwise 0
   inputs: Runx3 (activates), IL27R (activates), Tbet (activates)
   IL27R or Tbet activate EOMES when Runx3 is also active.
- CD4: level 1 if S_23 = 1 and not (S_6 = 1) and not (S_10 = 1) or S_42 = 1 and not (S_6 = 1) and not (S_10 = 1) or S_43 = 1 and not (S_6 = 1) and not (S_10 = 1); otherwise 0
   inputs: Ebf1 (regulates), Runx3 (regulates), Notch1 (activates), ThPOK (activates), CD4 (activates)
   CD4, Notch 1 or ThPOK active CD4 unless Ebf1 and Runx3 are both active.
- Notch1: level 1 if S_8 = 1; otherwise 0
   inputs: Dll1 (activates)
   Dll1 activates Notch1.
- IRAK: level 1 if S_39 = 1; otherwise 0
   inputs: IL18R (activates)
   IL18R activates IRAK.
- IL6: level 1 if S_55 = 1; otherwise 0
   inputs: RORgt (activates)
   RORgt activates IL6.
- TNFa: level 1 if S_55 = 1; otherwise 0
   inputs: RORgt (activates)
   RORgt activates TNFa.
- Blimp1: level 1 if S_64 = 1 and not (S_11 = 1) and not (S_16 = 1) and not (S_28 = 1); otherwise 0
   inputs: Pax5 (regulates), Irf4 (activates), Bach2 (regulates), Bcl6 (regulates)
   Blimp1 is activated by Irf4 unless Bach2, Bcl6 and Pax5 are active.
- TNFR2: level 1 if S_46 = 1; otherwise 0
   inputs: TNFa (activates)
   TNFa activates TNFR2.
- PU1: level 1 if S_64 = 1; otherwise 0
   inputs: Ikaros (inhibits), Irf4 (activates), Gfi1 (inhibits)
   Irf4 activates PU1. Gfi1 or Ikaros inhibit PU1.
- SMAD2: level 1 if S_14 = 1; otherwise 0
   inputs: TGFbR (activates)
   TGFbR activates SMAD2.
- Helios: level 1 if S_81 = 1; otherwise 0
   inputs: NFkB (activates)
   NFkB activates Helios.
- IL4R: level 1 if S_13 = 1 and not (S_38 = 1); otherwise 0
   inputs: SOCS1 (regulates), IL4 (activates)
   IL4 activates IL4R unless SOCS1 is active.
- IL7R: level 1 if S_48 = 1 and not (S_59 = 1); otherwise 0
   inputs: TCR (regulates), IL7 (activates)
   IL7 activates IL7R unless TCR is active.
- RORgt: level 1 if S_51 = 1 and S_56 = 1 or S_55 = 1 and not (S_70 = 1) and not (S_2 = 1) and not (S_34 = 1); otherwise 0
   inputs: Foxp3 (regulates), Tbet (regulates), STAT3 (activates), SMAD2 (activates), RORgt (activates), GATA3 (regulates)
   RORgt activates RORgt, unless Foxp3, GATA3 and Tbet are active. SMAD2 and STAT3 activate RORgt.
- STAT3: level 1 if S_61 = 1 or S_69 = 1 or S_30 = 1 or S_79 = 1; otherwise 0
   inputs: IL21R (activates), JAK3 (activates), IL10R (activates), IL23R (activates)
   IL10R, IL21R, IL23R or JAK3 activate STAT3.
- CD8: level 1 if S_60 = 1 and not (S_6 = 1) and not (S_59 = 1) and not (S_23 = 1) or S_43 = 1 and not (S_6 = 1) and not (S_59 = 1) and not (S_23 = 1) or S_10 = 1 and not (S_6 = 1) and not (S_59 = 1) and not (S_23 = 1); otherwise 0
   inputs: Ebf1 (regulates), Runx3 (activates), Notch1 (activates), TCR (regulates), ThPOK (regulates), CD8 (activates)
   CD8, Notch1 or Runx3 active CD8 unless Ebf1, TCR and ThPOK are active.
- IL10R: level 1 if S_73 = 1; otherwise 0
   inputs: IL10 (activates)
   IL10 activates IL10R.
- Irf4: level 1 if S_81 = 1 and not (S_32 = 1) and S_6 = 1 or S_47 = 1 and not (S_32 = 1) and S_6 = 1; otherwise 0
   inputs: Ebf1 (activates), Blimp1 (activates), Flt3 (regulates), NFkB (activates)
   Blimp1 or NFkB activate Irf4 along with Ebf1, unless Flt3 is active.
- NFAT: level 1 if S_59 = 1; otherwise 0
   inputs: TCR (activates)
   TCR activates NFAT.
- STAT6: level 1 if S_53 = 1; otherwise 0
   inputs: IL4R (activates)
   IL4R activates STAT6.
- TCF1: level 1 if S_43 = 1; otherwise 0
   inputs: Notch1 (activates)
   Notch1 activates TCF1.
- Gfi1: level 1 if S_77 = 1; otherwise 0
   inputs: Ikaros (activates)
   Ikaros activates Gfi1.
- IL21R: level 1 if S_36 = 1; otherwise 0
   inputs: IL21 (activates)
   IL21 activates IL21R.
- Foxp3: level 1 if S_51 = 1 and not (S_2 = 1) and not (S_56 = 1) and not (S_55 = 1) and not (S_34 = 1) or S_35 = 1 and not (S_2 = 1) and not (S_56 = 1) and not (S_55 = 1) and not (S_34 = 1) or S_70 = 1 and not (S_2 = 1) and not (S_56 = 1) and not (S_55 = 1) and not (S_34 = 1); otherwise 0
   inputs: Tbet (regulates), Foxp3 (activates), STAT3 (regulates), SMAD3 (activates), SMAD2 (activates), RORgt (regulates), GATA3 (regulates)
   Foxp3, SMAD2 or SMAD3 activate Foxp3 unless GATA3, RORgt, STAT3 and Tbet are active.
- ERK: level 1 if S_78 = 1 or S_32 = 1; otherwise 0
   inputs: BCR (activates), Flt3 (activates)
   BCR or Flt3 activate ERK.
- HEB: level 1 if S_43 = 1; otherwise 0
   inputs: Notch1 (activates)
   Notch1 activates HEB.
- IL10: level 1 if S_34 = 1; otherwise 0
   inputs: GATA3 (activates)
   GATA3 activates IL10.
- JAK1: level 1 if S_75 = 1; otherwise 0
   inputs: IFNgR (activates)
   IFNgR activates JAK1.
- IFNgR: level 1 if S_4 = 1; otherwise 0
   inputs: IFNg (activates)
   IFNg activates IFNgR.
- IL6R: level 1 if S_45 = 1; otherwise 0
   inputs: IL6 (activates)
   IL6 activates IL6R.
- Ikaros: level 1 if S_50 = 1; otherwise 0
   inputs: PU1 (activates)
   PU1 activates Ikaros.
- IL23R: level 1 if S_17 = 1; otherwise 0
   inputs: IL23 (activates)
   IL23 activates IL23R.
- IFNbR: level 1 if S_22 = 1; otherwise 0
   inputs: IFNb (activates)
   IFNb activates IFNbR.
- NFkB: level 1 if S_78 = 1; otherwise 0
   inputs: BCR (activates)
   BCR activates NFkB.